L-tryptophan biosynthesis in Chlorobium limicola (strain DSM 245 / NBRC 103803 / 6330)

Class: Amino-acid biosynthesis

Sub-pathway: L-tryptophan from chorismate
Step 2 of 5: Anthranilate phosphoribosyltransferase, gene trpD (Clim_0631), UniProt B3EH38, EC 2.4.2.18
  N-(5-phospho-beta-D-ribosyl)anthranilate + diphosphate = 5-phospho-alpha-D-ribose 1-diphosphate + anthranilate [RHEA:11768]
  Cofactors: Mg(2+)
  Evidence for the pathway: by sequence model
Step 4 of 5: Indole-3-glycerol phosphate synthase, gene trpC (Clim_0468), UniProt B3EG28, EC 4.1.1.48
  1-(2-carboxyphenylamino)-1-deoxy-D-ribulose 5-phosphate + H(+) = (1S,2R)-1-C-(indol-3-yl)glycerol 3-phosphate + CO2 + H2O [RHEA:23476]
  Evidence for the pathway: by sequence model
Step 5 of 5: Tryptophan synthase alpha chain, gene trpA (Clim_0501), UniProt B3EGF7, EC 4.2.1.20
  (1S,2R)-1-C-(indol-3-yl)glycerol 3-phosphate + L-serine = D-glyceraldehyde 3-phosphate + L-tryptophan + H2O [RHEA:10532]
  Function: The alpha subunit is responsible for the aldol cleavage of indoleglycerol phosphate to indole and glyceraldehyde 3-phosphate.
  Evidence for the pathway: by sequence model
